Organism: Mus musculus
Source: PhosphoSitePlus regulatory sites

Modified sites with a known effect (2):
- Y388 phosphorylation: EPETEPDyEDVGELD | function: molecular association, regulation; intracellular localization | protein binding: ITK (induced) | PMID 15166239; 19917685
- Y405 phosphorylation: DEDAEGDyEDVLEPE | function: molecular association, regulation; intracellular localization | protein binding: ITK (induced) | PMID 15166239; 19917685

Protein: Hcls1 (hematopoietic cell specific Lyn substrate 1)
Protein type: Adaptor/scaffold; Motility/polarity/chemotaxis
UniProt: P49710
